5-phospho-alpha-D-ribose 1-diphosphate biosynthesis in Xylella fastidiosa (strain Temecula1 / ATCC 700964)

Class: Metabolic intermediate biosynthesis

Sub-pathway: 5-phospho-alpha-D-ribose 1-diphosphate from D-ribose 5-phosphate (route I)
Step 1 of 1: Ribose-phosphate pyrophosphokinase, gene prs (PD_2016), UniProt Q87A22, EC 2.7.6.1
  D-ribose 5-phosphate + ATP = 5-phospho-alpha-D-ribose 1-diphosphate + AMP + H(+) [RHEA:15609]
  Cofactors: Mg(2+)
  Location: Cytoplasm
  Evidence for the pathway: by sequence model
